Pathway: glycogen biosynthesis
Organism: Nitrosococcus oceani (strain ATCC 19707 / BCRC 17464 / JCM 30415 / NCIMB 11848 / C-107)

Class: Glycan biosynthesis

Member: Glycogen synthase 1, gene glgA1 (Noc_0100), UniProt Q3JEW3, EC 2.4.1.21
  [(1->4)-alpha-D-glucosyl](n) + ADP-alpha-D-glucose = [(1->4)-alpha-D-glucosyl](n+1) + ADP + H(+) [RHEA:18189]
  Evidence for the pathway: by sequence model
Member: Glycogen synthase 2, gene glgA2 (Noc_0771), UniProt Q3JD12, EC 2.4.1.21
  [(1->4)-alpha-D-glucosyl](n) + ADP-alpha-D-glucose = [(1->4)-alpha-D-glucosyl](n+1) + ADP + H(+) [RHEA:18189]
  Evidence for the pathway: by sequence model
Member: 1,4-alpha-glucan branching enzyme GlgB, gene glgB (Noc_0904), UniProt Q3JCN0, EC 2.4.1.18
  Transfers a segment of a (1->4)-alpha-D-glucan chain to a primary hydroxy group in a similar glucan chain.
  Evidence for the pathway: by sequence model
Member: Glucose-1-phosphate adenylyltransferase, gene glgC (Noc_0905), UniProt Q3JCM9, EC 2.7.7.27
  alpha-D-glucose 1-phosphate + ATP + H(+) = ADP-alpha-D-glucose + diphosphate [RHEA:12120]
  Evidence for the pathway: by sequence model
